Sstr1
Organism: Mus musculus
Protein name: Somatostatin receptor type 1

Ligands in cell-cell communication lists:
Cort (Cortistatin): listed by Baccin 2020, Cain 2020, CellChatDB v2, CellTalkDB, ConnectomeDB2025, LIANA mouse consensus, NeuronChatDB, NicheNet v1, OmniPath ligrecextra, Skelly 2018, Yuzwa 2016; SOMATOSTATIN signalling; secreted signaling; KEGG: mmu04080; Neuropeptide; inferred from the human pair; stimulation; secreted ligand; curators' verdict: not expressed; PMID 12145348, 9125122, 9650799, 9205124, 15333679, 11011067, 10598788
Sst (Somatostatin): listed by Baccin 2020, Cain 2020, CellChatDB v2, CellTalkDB, ConnectomeDB2025, LIANA mouse consensus, NeuronChatDB, NicheNet v1, OmniPath ligrecextra, Skelly 2018, Yuzwa 2016; SOMATOSTATIN signalling; secreted signaling; KEGG: mmu04080; Neuropeptide; inferred from the human pair; stimulation; secreted ligand; curators' verdict: not expressed; PMID 10433861, 1346068, 9600011, 15333679, 11520208, 9650799, 10598788, 7988476, 9784130, 8769372, 9724791
Agt (Angiotensinogen): listed by NicheNet v1; predicted
Anxa1 (Annexin A1): listed by NicheNet v1; predicted
Apln (Apelin): listed by NicheNet v1; predicted
App (Amyloid-beta precursor protein): listed by NicheNet v1; predicted
C3 (Complement C3): listed by NicheNet v1; predicted
Ccl19 (C-C motif chemokine 19): listed by NicheNet v1; predicted
Ccl20 (C-C motif chemokine 20): listed by NicheNet v1; predicted
Ccl21a (C-C motif chemokine 21a): listed by NicheNet v1; predicted
Ccl25 (C-C motif chemokine 25): listed by NicheNet v1; predicted
Ccl28 (C-C motif chemokine 28): listed by NicheNet v1; predicted
Ccl5 (C-C motif chemokine 5): listed by NicheNet v1; predicted
Cxcl1 (Growth-regulated alpha protein): listed by NicheNet v1; predicted
Cxcl10 (C-X-C motif chemokine 10): listed by NicheNet v1; predicted
Cxcl11 (C-X-C motif chemokine 11): listed by NicheNet v1; predicted
Cxcl12 (Stromal cell-derived factor 1): listed by NicheNet v1; predicted
Cxcl13 (C-X-C motif chemokine 13): listed by NicheNet v1; predicted
Cxcl16 (C-X-C motif chemokine 16): listed by NicheNet v1; predicted
Cxcl2 (C-X-C motif chemokine 2): listed by NicheNet v1; predicted
Cxcl5 (C-X-C motif chemokine 5): listed by NicheNet v1; predicted
Cxcl9 (C-X-C motif chemokine 9): listed by NicheNet v1; predicted
Gal (Galanin peptides): listed by NicheNet v1; predicted
Gm13306: listed by NicheNet v1; predicted
Hc: listed by NicheNet v1; predicted
Hebp1 (Heme-binding protein 1): listed by NicheNet v1; predicted
Insl5 (Insulin-like peptide INSL5): listed by NicheNet v1; predicted
Kng1 (Kininogen-1): listed by NicheNet v1; predicted
Nms (Neuromedin-S): listed by NicheNet v1; predicted
Nmu (Neuromedin-U): listed by NicheNet v1; predicted
Npb (Neuropeptide B): listed by NicheNet v1; predicted
Npw: listed by NicheNet v1; predicted
Npy (Pro-neuropeptide Y): listed by NicheNet v1; predicted
Pdyn (Proenkephalin-B): listed by NicheNet v1; predicted
Penk (Proenkephalin-A): listed by NicheNet v1; predicted
Pf4 (Platelet factor 4): listed by NicheNet v1; predicted
Pmch (Pro-MCH): listed by NicheNet v1; predicted
Pnoc (Prepronociceptin): listed by NicheNet v1; predicted
Pomc (Pro-opiomelanocortin): listed by NicheNet v1; predicted
Ppbp: listed by NicheNet v1; predicted
Ppy (Pancreatic polypeptide prohormone): listed by NicheNet v1; predicted
Pyy (Peptide YY): listed by NicheNet v1; predicted
Rln3 (Relaxin-3): listed by NicheNet v1; predicted
Saa1 (Serum amyloid A-1 protein): listed by NicheNet v1; predicted